Pathway figure: Physical activity alters circulating monocyte features and obese adipose tissue macrophage distinction
Paper: The Exercise Training Modulatory Effects on the Obesity-Induced Immunometabolic Dysfunctions. Nakisa Soltani, et al. Diabetes Metab Syndr Obes. 2020;13:785-810. PMC7090203, F3
Text mining of the figure suggests these Homo sapiens genes: IL6, IL12A, IL12B, IFNG, TNF, HIF1A, HIF3A, ARNT, EPAS1, ARNT2, NFKB1, NFKB2, REL, RELA, RELB, STAT1, IRF3, IRF5, IRF4, STAT6, PPARGC1B, AFP, IL13, IL4, KLF4, CCR2, TLR2, TLR4, CCR5, CCL2, MAPK8, MAPK9, MAPK10, FCGR3A, FCGR3B, CD14

Caption: Physical activity alters circulating monocyte features and obese adipose tissue macrophage distinction. Obese state: The excess nutrients-caused adipocyte hypertrophy and cell death induce the micro hypoxia in AT. ① Although MФs accumulation is increased, constantly elevated levels of circulating non-esterified fatty acid reveal an inefficient function of MФs to maintain the AT homeostasis. These complex interactions of the immune system and adipocyte cause the release of inflammatory cytokines into the blood. Both circulating cytokines and the fatty-acids provide a chemoattractive environment. ② The increased CCL2 release and hypoxia result ③ the MON recruitment and more intensive infiltration into the AT. In AT, this inflammatory condition promotes M1 polarization leading to ④ higher number of surface receptors such as TLR4 and CCR2 which activate the influential inflammatory transcription factors, resulting in the upregulation of several inflammatory cytokine genes such as CCL and CXCL family, IFNγ, IL-6/12, and TNFα. ⑤ Circulating MONs are affected by releasing the abundant inflammatory cytokines and FFAs into the bloodstream. They might be altered toward the inflammatory types due to the increase of inflammatory receptors and, consequently, activation of inflammatory signaling cascades, causing the upregulation of more inflammatory genes. This impaired feed-forward cycle aggravates the inflammatory status in individuals with obesity. Lean state: Exercise training improves the inflammatory state through the inhibition of AT expansion (increasing energy consumption and modulation of inflammatory cascade activities (anti-inflammatory cytokine expression). It seems that the improvement of the inflammatory condition in either AT or bloodstream is induced by the reduction of the chemoattractant factors like CCL2 and FFAs. This has influenced the MФ polarization pathway toward M2. Consequently, it leads to a decrease in both the adipocyte death and the expression of inflammatory cytokine receptors on the surface of cell membrane, which resulted in the downregulation of inflammatory pathways. The circulating MONs which experience the anti-inflammatory condition obtain the features of anti-inflammatory MON subsets. Moreover, producing the strong anti-inflammatory myokines could interrupt these pathways following the exercise training, resulting in the improvement of obesity induced-inflammatory cycle.Abbreviations: TLR4, toll-like receptor 4; CD, cluster of differentiation; fet-A, fetuin-A; CCR2, C-C chemokine receptor type 2; HIF1α, hypoxia-inducible factor 1 α; JNK, c-Jun N-terminal kinase; NF-κB, nuclear factor kappa-light-chain-enhancer of activated B cells; IRF, interferon regulatory factor; STAT, signal transducer and activator of transcription; IL, interleukin; CCL, C-C motif chemokine ligand; CXCL, C-X-C motif chemokine ligand, TNFα, tumor necrosis factor α; IFNγ, interferon regulatory factor γ; SOCS, suppressor of cytokine signaling; CCR, C-C motif chemokine receptor; FFA, free fatty-acid; SFA, saturated fatty-acid; PGC1β, peroxisome proliferator-activated receptor co-activator 1 β; PPARγ, peroxisome proliferator-activated receptor γ; KLF4, kruppel like factor 4.
